# GPATCH4
Organism: Homo sapiens
Identifier: Q5T3I0
Protein name: G patch domain-containing protein 4

Regulation collected from pathway and interaction resources:
1. E2F4 (Transcription factor E2F4) regulates transcription of GPATCH4 [HTRIdb; PMID 17531812]
2. ESR1 (Estrogen receptor) regulates transcription of GPATCH4 [HTRIdb; PMID 18414489]
3. MYC (Myc proto-oncogene protein) regulates transcription of GPATCH4 [HTRIdb; PMID 18414489]

Intercellular roles and location: intracellular